MNXR199378: reaction in the MetaNetX namespace

Reaction: PLP-D-cycloserine isoxazolidinone + H2O = [(2R)-3-(aminooxy)-propan-2-yl]-amino-PLP
Mass and charge balanced.
Compounds:
- PLP-D-cycloserine isoxazolidinone (MNXM1559530; metacycM:CPD-24781), C11H11N3O7P, charge -3, SMILES CC1=C(O)C(/C=N/[C@@H]2CO[N-]C2=O)=C(COP(=O)([O-])[O-])C=N1
- H2O (WATER; mnx:WATER), H2O, charge 0, SMILES [H]O[H]
- [(2R)-3-(aminooxy)-propan-2-yl]-amino-PLP (MNXM1559531; metacycM:CPD-24782), C11H13N3O8P, charge -3, SMILES CC1=C(O)C(/C=N/[C@H](CON)C(=O)[O-])=C(COP(=O)([O-])[O-])C=N1

The same reaction in each source database:
- MetaCyc RXN-22548: PLP-D-cycloserine isoxazolidinone + H2O => [(2R)-3-(aminooxy)-propan-2-yl]-amino-PLP
